Relations of Homo sapiens OR10K2 in Comparative Toxicogenomics Database, through Pathway Commons

OR10K2 is affected by 17beta-estradiol [PMID 31614463]; 2-palmitoylglycerol [PMID 37199045]; benzo[a]pyrene [PMID 27901495].